Haecon_GEMv05: Vitamin B2 metabolism
Organism: Haemonchus contortus
1 reaction and 1 gene.

reaction | equation | compartment | EC | gene rule | PMID
FAD Diphosphatase | FAD + H2O -> AMP + 2 H+ + FMN | extracellular | - | V3C99_000727 | -